Relations of Homo sapiens CLCNKA in Comparative Toxicogenomics Database, through Pathway Commons
Gene-to-gene relations here were derived automatically, often by joining two papers through a shared chemical. They need not mean that one gene acts on the other.

CLCNKA has its expression controlled by ESR2 [PMID 20404318].
CLCNKA is affected by 17beta-estradiol [PMID 20404318]; 5-aza-2'-deoxycytidine [PMID 23300844]; O-methyleugenol [PMID 32234424]; aflatoxin B1 [PMID 27153756]; all-trans-retinoic acid [PMID 15498508]; benzo[a]pyrene [PMID 27901495]; cisplatin [PMID 23300844]; tamibarotene [PMID 15498508]; valproic acid [PMID 29154799]; zoledronic acid [PMID 24714768].